Possible Homo sapiens genes, matched automatically to the figure's text: RRM2, HBEGF, PLAUR, UPP1, PTGS2, ACSL3, CCNA2, IL6, HMMR, PHLDA3, TNFRSF10B, MAD2L1, MMP9, IGFBP3, CDKN1A, SPP1, CENPE, NCAPG, CCNB1, NEK2, TMEM97, TNFRSF10C, GDF15, FOSL1, CHEK1, IER3, EZR, CCNB2, TP53, CDT1, GTSE1, PRC1, HMGN2, MSH2, BUB1, NDC80, UBE2C, TOP2A, POLE2, MCM6, PBK

Caption: Network of TP53-regulated genes. Pathway Explorer was used to build a network of all transcriptional targets of TP53 from the Ingenuity Knowledge Base (IPA) that were differentially expressed after irradiation with 2.5 Gy. The nodes were colored by overlaying significant expression ratios from the data for 2.5 Gy (panel A) or 0.1 Gy (panel B), with red indicating upregulation and green downregulation. The time after irradiation when a response was observed is indicated by the background shading of the figure (blue: 4 h, pink: 16 h, purple: both 4 and 16 h). Additional TP53 targets also responded to the higher dose at 24 h, but none of those genes responded significantly to the lower dose.
Paper: Global Gene Expression Responses to Low- or High-Dose Radiation in a Human Three-Dimensional Tissue Model. Alexandre Mezentsev, et al. Radiat Res. ;175(6):677-688. PMC3148653, FIG. 3
Pathway figure: Network of TP53-regulated genes
